L-2,4-diaminobutyrate:2-ketoglutarate 4-aminotransferase, PvdH (pvdH, PA2413)

Organism: Pseudomonas aeruginosa PAO1
Location: Cytoplasmic
General function: response to stimulus, pyoverdine biosynthetic process, biosynthetic process, pyoverdine biosynthetic process, pyoverdine biosynthetic process
Specific function: pyridoxal phosphate binding, catalytic activity, transaminase activity

Gene Ontology
Function: pyridoxal phosphate binding; catalytic activity; transaminase activity
Process: response to stimulus; pyoverdine biosynthetic process; biosynthetic process; pyoverdine biosynthetic process; pyoverdine biosynthetic process